picrotoxinin
Ctenocephalides felis, Comparative Toxicogenomics Database, MeSH C022961

Picrotoxinin affects the activity of protein:
- RDL (PMID 24365472)

Picrotoxinin results in decreased activity of protein alternative form:
- RDL (PMID 24365472)
